MNXR143836: RXN-12696.c

Reaction: UDP + H(+) + 2-naphthyl beta-D-glucoside = UDP-alpha-D-glucose + 2-naphthol
Mass and charge balanced.
Compounds:
- UDP (MNXM1102128; chebi:58223), C9H11N2O12P2, charge -3, SMILES O=C1C=CN([C@@H]2O[C@H](COP(=O)([O-])OP(=O)([O-])[O-])[C@@H](O)[C@H]2O)C(=O)N1
- H(+) (MNXM1; mnx:PROTON), H, charge 1, SMILES [H+]
- 2-naphthyl beta-D-glucoside (MNXM9864; chebi:90258), C16H18O6, charge 0, SMILES OC[C@H]1O[C@@H](OC2=CC3=CC=CC=C3C=C2)[C@H](O)[C@@H](O)[C@@H]1O
- UDP-alpha-D-glucose (MNXM1364019; chebi:58885), C15H22N2O17P2, charge -2, SMILES O=C1C=CN([C@@H]2O[C@H](COP(=O)([O-])OP(=O)([O-])O[C@H]3O[C@H](CO)[C@@H](O)[C@H](O)[C@H]3O)[C@@H](O)[C@H]2O)C(=O)N1
- 2-naphthol (MNXM4973; chebi:10432), C10H8O, charge 0, SMILES OC1=CC=C2C=CC=CC2=C1
EC numbers: 2.4.1.35 (phenol beta-glucosyltransferase)

The same reaction in each source database:
- MetaCyc RXN-12696: UDP-alpha-D-glucose + 2-naphthol => 2-naphthol glucoside + UDP + H+
- ModelSEED rxn23111 (RXN-12696.c): 2-Naphthol + UDP-GLUCOSE = UDP + 2-naphthol glucoside
- ModelSEED rxn37168 (RXN-12696.c.metaexp.CPD-12575): UDP-glucose + 2-Naphthol = UDP + 2-naphthol glucoside
